(2S,3S,4S,5R)-2,3,4,5-tetrahydroxy-5-(phosphooxymethyl)cyclohexanone (cpd32482) in ModelSEED biochemistry

formula C7H11O9P, charge -2, mass 270.132; SMILES O=C1C[C@@](O)(COP(=O)([O-])[O-])[C@@H](O)[C@H](O)[C@@H]1O; InChIKey WBHJALJLPRKCBI-MVIOUDGNSA-L

Synonyms: 2-epi-5-epi-valiolone 7-phosphate; [(1R,2S,3S,4S)-1,2,3,4-tetrahydroxy-5-oxocyclohexyl]methyl phosphate

MetaCyc CPD-17527; ChEBI 84362

Formed in:
- ATP + 2-epi-5-epi-valiolone <=> ADP + H+ + (2S,3S,4S,5R)-2,3,4,5-tetrahydroxy-5-(phosphooxymethyl)cyclohexanone (rxn46783, EC 2.7.1.188)
Consumed in:
- (2S,3S,4S,5R)-2,3,4,5-tetrahydroxy-5-(phosphooxymethyl)cyclohexanone <=> (2R,3S,4S,5R)-2,3,4,5-tetrahydroxy-5-(phosphonooxymethyl)cyclohexanone (rxn41135, EC 5.1.3.35)